Soil Pollutants
Branta canadensis, Comparative Toxicogenomics Database, MeSH D012989

Soil Pollutants results in decreased activity of protein:
- G6PD (PMID 10706032)

Soil Pollutants results in increased activity of protein:
- GSR (PMID 10706032)
